Pathway figure: Interplay Between TGFB Signaling and Cell Metabolism
Paper: The Interplay Between TGF-β Signaling and Cell Metabolism. Huidong Liu, et al. Front Cell Dev Biol. 2022;10:846723. PMC8961331, F2

Caption: Crosstalk Between TGF-β Signaling and Glycolysis. In the glycolytic pathway, glucose is converted to pyruvates via a cascade of enzymatic reactions. It has been reported that TGF-β signaling can either increase or decrease the expression of GLUT1 and HK2, depending on the cell types. This cell type-context effect is also seen on PKM2, an enzyme that catalyzes pyruvate into lactate. TGF-β signaling upregulates PFKFB3, leading to increased F26BP levels, which, in turn, accelerate conversion of F6P to F16BP. It has been suggested that glucose and lactate can promote TGF-β signaling; and inhibition of GFAT prevents glucose-induced expression of TGF-β ligands, implying a potential role of glucosamine-6-phosphotase in mediating this process. The conversion of F16BP to pyruvate has been omitted for clarity. Blue texts and arrows, glycolysis and its branches; gray arrows, cell-type dependent effect. Abbreviations: G6P, glucose-6-phosphate; F6P, fructose-6-phosphate; F16BP, fructose-1,6-biphosphate; F26BP, fructose-2,6-biphosphate; PEP, phosphoenolpyruvate; GLUT1, glucose transport 1; HK2, hexokinase 2; GFAT, glutamine:fructose-6-phosphate aminotransferase; PFKFB3, 6-phosphofructo-2-kinase/fructose-2,6-biphosphatase 3; PKM2, pyruvate kinase M2. Figure is created with BioRender.com.
